A human signalling or metabolic network element (an asterisk marks a variant)

Definition
TGFA* -> EGFR -> PI3K -> PIP3 -> AKT

Steps
Step 1: TGFA* activates EGFR.
Step 2: EGFR activates PI3K (PIK3CA, PIK3CB, PIK3CD).
Step 3: PI3K leads to PIP3 (Phosphatidylinositol-3, 4, 5-trisphosphate).
Step 4: PIP3 activates AKT (AKT1, AKT2, AKT3).

Variants
7039v1 (TGFA*)  TGFA overexpression

Metabolites
Phosphatidylinositol-3,4,5-trisphosphate (C05981)

Genes
TGFA; transforming growth factor alpha (GeneID 7039)
EGFR; epidermal growth factor receptor (GeneID 1956)
PIK3CA; phosphatidylinositol-4,5-bisphosphate 3-kinase catalytic subunit alpha (GeneID 5290)
PIK3CB; phosphatidylinositol-4,5-bisphosphate 3-kinase catalytic subunit beta (GeneID 5291)
PIK3CD; phosphatidylinositol-4,5-bisphosphate 3-kinase catalytic subunit delta (GeneID 5293)
AKT1; AKT serine/threonine kinase 1 (GeneID 207)
AKT2; AKT serine/threonine kinase 2 (GeneID 208)
AKT3; AKT serine/threonine kinase 3 (GeneID 10000)

This network is TGFA-overexpression to PI3K signaling pathway.
KEGG network element N00232, Homo sapiens
Type: Variant

Network maps
Colorectal cancer (nt06260)
Hepatocellular carcinoma (nt06263)
PI3K signaling (cancer) (nt06214)

Pathways
Colorectal cancer (hsa05210)
Hepatocellular carcinoma (hsa05225)

Diseases
Colorectal cancer (H00020)
Hepatocellular carcinoma (H00048)

References
Yarden Y and Sliwkowski MX. Untangling the ErbB signalling network. Nat Rev Mol Cell Biol 2:127-37 (2001) doi:10.1038/35052073
Hutchinson RA et al. Epidermal growth factor receptor immunohistochemistry: new opportunities in metastatic colorectal cancer. J Transl Med 13:217 (2015) doi:10.1186/s12967-015-0531-z
Whittaker S et al. The role of signaling pathways in the development and treatment of hepatocellular carcinoma. Oncogene 29:4989-5005 (2010) doi:10.1038/onc.2010.236
Villanueva A et al. Genomics and signaling pathways in hepatocellular carcinoma. Semin Liver Dis 27:55-76 (2007) doi:10.1055/s-2006-960171
